Homobaldrinal
KEGG compound C16812

[Properties]
* Formula: C15H16O4
* Exact mass: 260.1049
* Mol weight: 260.2851

[Cross-references]
* CAS: 67910-07-0
* PubChem: 96023336
* ChEBI: 80747
* NIKKAJI: J2.805.597H
